N-acetyltryptophan
Sus scrofa, Comparative Toxicogenomics Database, MeSH C006392

Effects on cell and tissue processes:
- [deoxynivalenol affects regulation of metabolic process] which results in decreased abundance of N-acetyltryptophan, in Serum (PMID 35307453)
